LUCAT1 and Wnt/beta-catenin signaling in breast cancer
Long non-coding RNA LUCAT1/miR-5582-3p/TCF7L2 axis regulates breast cancer stemness via Wnt/β-catenin pathway. Ang Zheng, et al. J Exp Clin Cancer Res. 2019;38:305. PMC6626338, Fig. 7

A schematic model showing that LUCAT1 regulates breast cancer stemness by competitively binding to miR-5582-3p and TCF7L2 and consequently regulates the Wnt/β-catenin signaling pathway

Automatic matches of the figure's words to Homo sapiens gene names (unchecked): MIR5582, APC, CTNNB1, TCF7L2, LUCAT1, LRP6, LRP5
